Organism: Oryza sativa subsp. japonica (Rice)

Sub-pathway: S-adenosylmethioninamine from S-adenosyl-L-methionine
Step 1 of 1: S-adenosylmethionine decarboxylase proenzyme, gene SAMDC (Os04g0498600), UniProt Q0JC10, EC 4.1.1.50
  S-adenosyl-L-methionine + H(+) = S-adenosyl 3-(methylsulfanyl)propylamine + CO2 [RHEA:15981]
  Cofactors: pyruvate

Pathway: S-adenosylmethioninamine biosynthesis (amine and polyamine biosynthesis) in Oryza sativa subsp. japonica (Rice).
